Asm12, Flavin-dependent halogenase (MITE MITE0000515; uniprot Q8KUG0, genpept AAM54090.1)

Organism: Actinosynnema pretiosum subsp. auranticum
Cluster: maytansine, ansamitocin P-3 (MIBiG BGC0000020)
Cofactors: FAD
Halogenation of proansamitocin in the ansamitocin P-3 pathway. Cross complementation of nat1 by asm12 in their biosynthetic pathways, respectively.

Reaction 1: halogenation. Chlorination of proansamitocin in the ansamitocin P-3 pathway
  CO[C@@H]1C=CC=C(C)Cc2cc(O)cc(c2)NC(=O)C[C@@H](O)[C@@H](C)C=C(C)[C@@H](O)[C@@H](C)C1=O => CO[C@@H]1C=CC=C(C)Cc2cc(O)c(Cl)c(c2)NC(=O)C[C@@H](O)[C@@H](C)C=C(C)[C@@H](O)[C@@H](C)C1=O (Single chlorination of proansamitocin) [intermediate]
  reaction SMARTS: [#6:1]\[#6@:2]1-[#6:33]=[#6:31](-[#6:32])-[#6@@:29](\[#8:30])-[#6@@:27](\[#6:28])-[#6:25](=[#8:26])-[#6@:22](/[#8:23]-[#6:24])-[#6:21]=[#6:20]-[#6:19]=[#6:17](-[#6:18])-[#6:16]-[#6:11]2:[#6:12]:[#6:13](-[#8:15]):[#6:14]:[#6:9](:[#6:10]:2)-[#7:8]-[#6:6](=[#8:7])-[#6:5]-[#6@:3]-1/[#8:4]>>[#6:1]\[#6@:2]1-[#6:33]=[#6:31](-[#6:32])-[#6@@:29](\[#8:30])-[#6@@:27](\[#6:28])-[#6:25](=[#8:26])-[#6@:22](/[#8:23]-[#6:24])-[#6:21]=[#6:20]-[#6:19]=[#6:17](-[#6:18])-[#6:16]-[#6:11]2:[#6:12]:[#6:13](-[#8:15]):[#6:14](-[Cl]):[#6:9](:[#6:10]:2)-[#7:8]-[#6:6](=[#8:7])-[#6:5]-[#6@:3]-1/[#8:4]
  evidence: Knock-out studies; doi:10.1021/ja038166y
Reaction 2: halogenation. Chlorination of naphthomycin E (Nat1 substrate)
  C/C1=C/C=C\C=C\[C@H](C)[C@@H](O)CC(=O)/C(C)=C/C[C@H](O)/C=C/[C@H](C)[C@H](O)[C@@H](C)/C=C(\C)C(=O)c2c(O)c(C)cc3c2C(=O)C=C(NC1=O)C3=O => CC1=CC[C@H](O)C=C[C@H](C)[C@H](O)[C@@H](C)C=C(C)C(=O)c2c(O)c(C)cc3c2C(=O)C(Cl)=C(NC(=O)C(C)=CC=CC=C[C@H](C)[C@@H](O)CC1=O)C3=O (Single chlorination of C-30 of naphthomycin E to naphthomycin A) [intermediate]
  reaction SMARTS: [#6:1]\[#6@@:2]1-[#6@@:40](/[#8:41])-[#6:39]-[#6:37](=[#8:38])-[#6:36](-[#6:42])=[#6:35]-[#6:34]-[#6@:33](/[#8:43])-[#6:32]=[#6:31]-[#6@:30](\[#6:44])-[#6@:29](/[#8:45])-[#6@@:28](\[#6:46])-[#6:27]=[#6:26](-[#6:47])-[#6:24](=[#8:25])-[#6:23]2:[#6:16]3:[#6:17](:[#6:20]:[#6:21](-[#6:49]):[#6:22]:2-[#8:48])-[#6:18](=[#8:19])-[#6:12](=[#6:13]-[#6:14]-3=[#8:15])-[#7:11]-[#6:9](=[#8:10])-[#6:8](-[#6:50])=[#6:7]-[#6:6]=[#6:5]-[#6:4]=[#6:3]-1>>[#6:1]\[#6@@:2]1-[#6@@:40](/[#8:41])-[#6:39]-[#6:37](=[#8:38])-[#6:36](-[#6:42])=[#6:35]-[#6:34]-[#6@:33](/[#8:43])-[#6:32]=[#6:31]-[#6@:30](\[#6:44])-[#6@:29](/[#8:45])-[#6@@:28](\[#6:46])-[#6:27]=[#6:26](-[#6:47])-[#6:24](=[#8:25])-[#6:23]2:[#6:16]3:[#6:17](:[#6:20]:[#6:21](-[#6:49]):[#6:22]:2-[#8:48])-[#6:18](=[#8:19])-[#6:12](=[#6:13](-[Cl])-[#6:14]-3=[#8:15])-[#7:11]-[#6:9](=[#8:10])-[#6:8](-[#6:50])=[#6:7]-[#6:6]=[#6:5]-[#6:4]=[#6:3]-1
  evidence: Knock-out studies; doi:10.1039/C1MB05036B

References: doi:10.1021/ja038166y, doi:10.1039/C1MB05036B